# Sophora japoinca flower (Non-JPS)
KEGG drug D09255
Also called: Sophora japonica flower bud; Sophorae flos

[Properties]
* Source: Sophora japonica
* Component: Rutin, Genistein, Kaempferol, Sophoraflavonoloside, Sophorabioside, Glycoside-C, Sophoricoside

[Efficacy]
* Hemostatic

[Classification]
* Therapeutic category of drugs in Japan > 5  Crude drugs and Chinese medicine formulations > 51  Crude drugs > 510  Crude drugs > 5100  Crude drugs
* Risk category of Japanese OTC drugs > Third-class OTC drugs > Crude drugs > Sophora japonica flower
* Crude drugs > Dicot plants: rosids > Fabaceae (pea family)
* Drugs listed in the Japanese Pharmacopoeia > Crude drugs (non-JPS)

[Comment]
* Fabaceae (pea family) Sophora japonica flower bud; Standards for non-pharmacopoeial crude drugs
* Therapeutic category: 5100
* Product: D09255<JP>

[Cross-references]
* PubChem: 96025935
